# dnaQ

Organism: Escherichia coli K-12 MG1655
Source: RegulonDB 14.5
Location: 236067-236798, forward strand
Promoter sequences: the transcription start is the capital letter

Genes in order:
1. dnaQ (b0215): DNA polymerase III subunit ε

Transcription units:
- dnaQ. Weak evidence.
- dnaQ, from promoter dnaQp1, start -133 from dnaQ, sequence ggtggtgcgggtgtagccagcgctaaaggttttctcgcgtccgcgatagcgtaaaatagcGccgtaacccccaggtcctgg. Unrated evidence, PMID 2987244.
- dnaQ, from promoter dnaQp2, start -50 from dnaQ, sequence tgcccagacacgaaccatcggtgaaaatttctacctgtttaagcatctctggtagacttcCtgtaattgaatcgaactgta. Unrated evidence, PMID 2987244.
